benzo(c)fluorene
Homo sapiens, Comparative Toxicogenomics Database, MeSH C041513

Benzo(c)fluorene results in increased expression of mRNA:
- CYP1A1, CYP1B1, GSTA1, NQO1 (PMID 38673911)

Interactions in context:
- [retene co-treated with benzo(a)fluorene co-treated with benzo(b)fluorene co-treated with benzo(c)fluorene co-treated with triphenylene co-treated with benzo(e)pyrene co-treated with 1,12-benzoperylene] results in increased expression of ALDH3A1 mRNA (PMID 38673911)
- [retene co-treated with benzo(a)fluorene co-treated with benzo(b)fluorene co-treated with benzo(c)fluorene co-treated with triphenylene co-treated with benzo(e)pyrene co-treated with 1,12-benzoperylene] results in increased expression of CYP1A1 mRNA (PMID 38673911)
- [retene co-treated with benzo(a)fluorene co-treated with benzo(b)fluorene co-treated with benzo(c)fluorene co-treated with triphenylene co-treated with benzo(e)pyrene co-treated with 1,12-benzoperylene] results in increased expression of CYP1B1 mRNA (PMID 38673911)
- [retene co-treated with benzo(a)fluorene co-treated with benzo(b)fluorene co-treated with benzo(c)fluorene co-treated with triphenylene co-treated with benzo(e)pyrene co-treated with 1,12-benzoperylene] results in increased expression of HMOX1 mRNA (PMID 38673911)
- [retene co-treated with benzo(a)fluorene co-treated with benzo(b)fluorene co-treated with benzo(c)fluorene co-treated with triphenylene co-treated with benzo(e)pyrene co-treated with 1,12-benzoperylene] results in increased expression of TJP2 mRNA (PMID 38673911)
